Ortholog: Vilmaviridae head maturation protease
KEGG ortholog K27831

Functional classification:
* KEGG Orthology (KO) > Not Included in Pathway or Brite > Unclassified: genetic information processing > Viral proteins
